One subsystem of OptFlux repository model iIN800, a genome-scale metabolic model of Saccharomyces cerevisiae S288C: 3 reactions and 3 genes.

- glycylpeptide_C4H7N2O3R + myristoyl-CoA_C35H62N7O17P3S => coenzyme A_C21H36N7O16P3S + N-tetradecanoylglycylpeptide_C18H33N2O4R in the cytosol. Glycylpeptide N-tetradecanoyltransferase (EC 2.3.1.97), encoded by NMT1.
- peptide + acetyl-CoA_C23H38N7O17P3S => coenzyme A_C21H36N7O16P3S + Nalpha-acetylpeptide in the cytosol. N-terminal acetyltransferase A complex subunit NAT1 (EC 2.3.1.88), encoded by NAT1.
- peptide + acetyl-CoA_C23H38N7O17P3S => coenzyme A_C21H36N7O16P3S + Nalpha-acetylpeptide in the cytosol. N-terminal acetyltransferase 2 (EC 2.3.1.88), encoded by NAT2.

Genes: NMT1, NAT1, NAT2

Subsystem: Proteins, peptides and amino acids metabolism